Organism: Arabidopsis thaliana
Source: AraCyc PMN 17

Reactions in order:
1. 3-methyl-2-oxobutanoate + an [apo BCAA dehydrogenase E2 protein] N6-lipoyl-L-lysine + H+ <=> an [apo BCAA dehydrogenase E2 protein] N6-S-[2-methylpropanoyl]dihydrolipoyl-L-lysine + CO2 (EC 1.2.4.4)
   enzyme: oxidoreductase, acting on the aldehyde or oxo group of donors, disulfide as acceptor//2-dehydropantoate 2-reductase, encoded by AT5G34780
   enzyme: 3-methyl-2-oxobutanoate dehydrogenase (2-methylpropanoyl-transferring)<p, encoded by AT1G48030; evidence: PMID 23961884, 1541297, 11598235
   enzyme: 3-methyl-2-oxobutanoate dehydrogenase (2-methylpropanoyl-transferring), encoded by AT1G21400
   enzyme: 2-oxoisovalerate dehydrogenase subunit beta 1, mitochondrial, encoded by AT1G55510
   follows step 3
2. an [apo BCAA dehydrogenase E2 protein] N6-S-[2-methylpropanoyl]dihydrolipoyl-L-lysine + coenzyme A <=> isobutanoyl-CoA + an [apo BCAA dehydrogenase E2 protein] N6-dihydrolipoyl-L-lysine (EC 2.3.1.168)
   enzyme: dihydrolipoamide branched chain acyltransferase, encoded by BCE2 (AT3G06850); evidence: PMID 10933498. Note: The Arabidopsis BCE2 gene was recombinantly expressed in E. coli where it was shown to have acyltransferase activity with acetyl-CoA as substrate [PMID 10933498].
3. an [apo BCAA dehydrogenase E2 protein] N6-dihydrolipoyl-L-lysine + NAD+ <=> an [apo BCAA dehydrogenase E2 protein] N6-lipoyl-L-lysine + NADH + H+ (EC 1.8.1.4)
   no enzyme is linked to this step in the database

Genes (10): AT5G34780, mtLPD1, AT1G21400, BCDH BETA1, BCE2, AT4G16155, LPD1, DIN4, mtLPD2, AT5G09300

This is the pathway 2-oxoisovalerate decarboxylation to isobutanoyl-CoA

Identifier: PWY-5046
Pathway class: Respiration
References: PMID 10933498, 11917081, 14764908, 9655933, 12411477, 11752427, 12795594

Summary:
Supporting evidence for this pathway in Arabidopsis thaliana col: This pathway is on the list of Common Viridiplantae Pathways (CVP) generated for the COMET project, which includes pathways that are thought to be present in all or most Viridiplantae species including algae. All UPP pathways are automatically imported into databases regardless of Pathologic predictions. Summary from MetaCyc: General Background 2-oxo acid dehydrogenase complexes convert 2-oxo acids to the corresponding acyl-CoA derivatives and produce NADH and CO2 in an irreversible reaction. Five members of this family are known at present, including the pyruvate dehydrogenase complex (PDHC), the 2-oxoglutarate dehydrogenase complex (OGDHC), the branched-chain α-keto acid dehydrogenase complex (BCDHC - this pathway), the glycine cleavage complex (GDHC), and the acetoin dehydrogenase complex (ADHC). They all function at strategic points in (usually aerobic) catabolic pathways and are subject to stringent control [PMID 9655933]. With the exception of GDHC, the 2-oxo acid dehydrogenase complexes share a common structure. They consist of three main components, namely a 2-oxo acid dehydrogenase (E1), a dihydrolipoamide acyltransferase (E2), and dihydrolipoamide dehydrogenase (E3). In Gram-positive bacteria and mitochondria, the E1 component is a heterodimer composed of two subunits, while in Gram-negative bacteria it is made of a single type of subunit. In all cases described so far, many copies of each subunit assemble to form the full complex. For example, the Escherichia coli pyruvate dehydrogenase comprises 24, 24, and 12 units of the E1, E2, and E3 components, respectively. The core of the complex is made of either 24 (Gram-negative bacteria) or 60 (mitochondria) E2 units, which contain the lipoyl active site in the form of lipoyllysine, as well as binding sites for the other two subunits. E1, which contains a thiamine pyrophosphate cofactor, catalyzes the binding of the 2-oxo acid to the lipoyl group of E2, which then transfers an acyl group (the nature of the acyl group depends on the particular enzyme) to coenzyme A, forming an acyl-CoA. During this transfer, the lipoyl group is reduced to dihydrolipoyl. E3 then transfers the protons to NAD, forming NADH and restoring the dihydrolipoyllysine group back to lipoyllysine.. Cryoelectron microscopy of PDHC from Geobacillus stearothermophilus [PMID 12411477] and ox kidney [PMID 11752427] has revealed that the E2 inner core is surrounded by an outer shell of E1 and E3 components, with the lipoyl domains confined to the annular space between them where they must make successive journeys between the three types of active sites (E1-E3), which are physically far apart [PMID 12795594]. About This Pathway In the pathway illustrated here 3-methyl-2-oxobutanoate, a transamination product of L-valine, is used as an example for the 2-oxo acid substrate of the branched-chain dehydrogenase complex (BCDHC). This reaction is summarized by the EC entry 1.2.1.25 3-methyl-2-oxobutanoate + coenzyme A + NAD+ => isobutanoyl-CoA + CO2 + NADH. BCDHC can also recognize 4-methyl-2-oxopentanoate and (3S)-3-methyl-2-oxopentanoate (which are the transamination products of L-leucine and L-isoleucine, respectively), and plays a key role in the degradation of L-valine, L-leucine, and L-isoleucine. Many Gram-positive bacteria, such as the bacilli, staphylococci, and streptomycetes, produce odd- and even-carbon-number branched-chain fatty acids (for example, in Bacillus subtilis 95% of the total fatty acids are branched [PMID 4392505, 1886522]). The most common starter molecules for branched-chain fatty acids biosynthesis are the products of the branched-chain 2-oxo acid dehydrogenase system (3-methylbutanoyl-CoA, isobutanoyl-CoA, and (2S)-2-methylbutanoyl-CoA) [PMID 3142877].
